MNXR145221: Hydroxymethylglutaryl CoA reductase

Reaction: (3S)-3-hydroxy-3-methylglutaryl-CoA (MNXM1104235) + 2 H(+) (MNXM1) + 2 NADPH (MNXM738702) = (R)-mevalonate (MNXM1105057) + 2 NADP(+) (MNXM5) + CoA (MNXM727276)
Mass and charge balanced.
Compounds:
- (3S)-3-hydroxy-3-methylglutaryl-CoA (MNXM1104235; chebi:43074), C27H39N7O20P3S, charge -5, SMILES CC(C)(COP(=O)([O-])OP(=O)([O-])OC[C@H]1O[C@@H](N2C=NC3=C2N=CN=C3N)[C@H](O)[C@@H]1OP(=O)([O-])[O-])[C@@H](O)C(=O)NCCC(=O)NCCSC(=O)C[C@@](C)(O)CC(=O)[O-]
- H(+) (MNXM1; mnx:PROTON), H, charge 1, SMILES [H+]
- NADPH (MNXM738702; chebi:57783), C21H26N7O17P3, charge -4, SMILES NC(=O)C1=CN([C@@H]2O[C@H](COP(=O)([O-])OP(=O)([O-])OC[C@H]3O[C@@H](N4C=NC5=C4N=CN=C5N)[C@H](OP(=O)([O-])[O-])[C@@H]3O)[C@@H](O)[C@H]2O)C=CC1
- (R)-mevalonate (MNXM1105057; chebi:36464), C6H11O4, charge -1, SMILES C[C@@](O)(CCO)CC(=O)[O-]
- NADP(+) (MNXM5; chebi:58349), C21H25N7O17P3, charge -3, SMILES NC(=O)C1=CC=C[N+]([C@@H]2O[C@H](COP(=O)([O-])OP(=O)([O-])OC[C@H]3O[C@@H](N4C=NC5=C4N=CN=C5N)[C@H](OP(=O)([O-])[O-])[C@@H]3O)[C@@H](O)[C@H]2O)=C1
- CoA (MNXM727276; chebi:57287), C21H32N7O16P3S, charge -4, SMILES CC(C)(COP(=O)([O-])OP(=O)([O-])OC[C@H]1O[C@@H](N2C=NC3=C2N=CN=C3N)[C@H](O)[C@@H]1OP(=O)([O-])[O-])[C@@H](O)C(=O)NCCC(=O)NCCS
EC numbers: 1.1.1.34 (hydroxymethylglutaryl-CoA reductase (NADPH))

The same reaction in each source database:
- BiGG HMGCOAR (Hydroxymethylglutaryl CoA reductase): 2 H+ + 2 Nicotinamide adenine dinucleotide phosphate - reduced + Hydroxymethylglutaryl CoA C27H39N7O20P3S = Coenzyme A + 2 Nicotinamide adenine dinucleotide phosphate + R  Mevalonate C6H11O4
- BiGG HMGCOARr (Hydroxymethylglutaryl CoA reductase (ir)): Coenzyme A + 2 Nicotinamide adenine dinucleotide phosphate + R  Mevalonate C6H11O4 = 2 H+ + 2 Nicotinamide adenine dinucleotide phosphate - reduced + Hydroxymethylglutaryl CoA C27H39N7O20P3S
- BiGG HMGCOARx (Hydroxymethylglutaryl CoA reductase (ir)): Coenzyme A + 2 Nicotinamide adenine dinucleotide phosphate + R  Mevalonate C6H11O4 = 2 H+ + 2 Nicotinamide adenine dinucleotide phosphate - reduced + Hydroxymethylglutaryl CoA C27H39N7O20P3S
- KEGG R02082 ((R)-mevalonate:NADP+ oxidoreductase (CoA acylating)): (R)-Mevalonate + CoA + 2 NADP+ <=> (S)-3-Hydroxy-3-methylglutaryl-CoA + 2 NADPH + 2 H+
- MetaCyc 1.1.1.34-RXN: 2 NADP+ + coenzyme A + (R)-mevalonate <=> 2 H+ + 2 NADPH + (S)-3-hydroxy-3-methylglutaryl-CoA
- Rhea 15989: (R)-mevalonate + 2 NADP(+) + CoA = (3S)-3-hydroxy-3-methylglutaryl-CoA + 2 NADPH + 2 H(+)
- SABIO-RK 2092: 2 NADP+ + Coenzyme A + (R)-Mevalonate = 2 H+ + 2 NADPH + 3-Hydroxy-3-methylglutaryl-CoA
- ModelSEED rxn01501 ((R)-Mevalonate:NADP+ oxidoreductase (CoA acylating); (R)-mevalonate:NADP+ oxidoreductase (CoA-acylating); 3-hydroxy-3-methylglutaryl CoA reductase (NADPH); 3-hydroxy-3-methylglutaryl-CoA reductase; 3-hydroxy-3-methylglutaryl-coenzyme A reductase; 3-hydroxy-3-methylglutaryl-coenzyme A reductase 1; HMG-CoA reductase; HMGCoA reductase-mevalonate:NADP-oxidoreductase (acetylating-CoA); Hydroxymethylglutaryl CoA reductase; Hydroxymethylglutaryl CoA reductase (ir); NADPH-hydroxymethylglutaryl-CoA reductase; R02082; S-3-hydroxy-3-methylglutaryl-CoA reductase; beta-hydroxy-beta-methylglutaryl coenzyme A reductase; hydroxymethylglutaryl CoA reductase (NADPH); hydroxymethylglutaryl coenzyme A reductase (reduced nicotinamide adenine dinucleotide phosphate); hydroxymethylglutaryl-CoA reductase (NADPH); hydroxymethylglutaryl-CoA reductase (NADPH2)): 2 NADP + CoA + Mevalonic acid = 2 NADPH + 2 H+ + HMG-CoA
- ModelSEED rxn16887 ((R)-mevalonate:NADP+ oxidoreductase (CoA-acylating); (R)-Mevalonate:NADP+ oxidoreductase (CoA acylating); 1.1.1.34-RXN.e; 3-hydroxy-3-methylglutaryl CoA reductase (NADPH); 3-hydroxy-3-methylglutaryl-CoA reductase; 3-hydroxy-3-methylglutaryl-coenzyme A reductase; 3-hydroxy-3-methylglutaryl-coenzyme A reductase 1; HMG-CoA reductase; HMGCoA reductase-mevalonate:NADP-oxidoreductase (acetylating-CoA); Hydroxymethylglutaryl CoA reductase; Hydroxymethylglutaryl CoA reductase (ir); NADPH-hydroxymethylglutaryl-CoA reductase; S-3-hydroxy-3-methylglutaryl-CoA reductase; beta-hydroxy-beta-methylglutaryl coenzyme A reductase; hydroxymethylglutaryl CoA reductase (NADPH); hydroxymethylglutaryl coenzyme A reductase (reduced nicotinamide adenine dinucleotide phosphate); hydroxymethylglutaryl-CoA reductase (NADPH); hydroxymethylglutaryl-CoA reductase (NADPH2)): 2 NADP + CoA + Mevalonic acid = 2 NADPH + 2 H+ + HMG-CoA
- ModelSEED rxn16888 ((R)-mevalonate:NADP+ oxidoreductase (CoA-acylating); (R)-Mevalonate:NADP+ oxidoreductase (CoA acylating); 1.1.1.34-RXN.r; 3-hydroxy-3-methylglutaryl CoA reductase (NADPH); 3-hydroxy-3-methylglutaryl-CoA reductase; 3-hydroxy-3-methylglutaryl-coenzyme A reductase; 3-hydroxy-3-methylglutaryl-coenzyme A reductase 1; HMG-CoA reductase; HMGCoA reductase-mevalonate:NADP-oxidoreductase (acetylating-CoA); Hydroxymethylglutaryl CoA reductase; Hydroxymethylglutaryl CoA reductase (ir); NADPH-hydroxymethylglutaryl-CoA reductase; S-3-hydroxy-3-methylglutaryl-CoA reductase; beta-hydroxy-beta-methylglutaryl coenzyme A reductase; hydroxymethylglutaryl CoA reductase (NADPH); hydroxymethylglutaryl coenzyme A reductase (reduced nicotinamide adenine dinucleotide phosphate); hydroxymethylglutaryl-CoA reductase (NADPH); hydroxymethylglutaryl-CoA reductase (NADPH2)): 2 NADP + CoA + Mevalonic acid = 2 NADPH + 2 H+ + HMG-CoA
- ModelSEED rxn16889 ((R)-mevalonate:NADP+ oxidoreductase (CoA-acylating); (R)-Mevalonate:NADP+ oxidoreductase (CoA acylating); 1.1.1.34-RXN.x; 3-hydroxy-3-methylglutaryl CoA reductase (NADPH); 3-hydroxy-3-methylglutaryl-CoA reductase; 3-hydroxy-3-methylglutaryl-coenzyme A reductase; 3-hydroxy-3-methylglutaryl-coenzyme A reductase 1; HMG-CoA reductase; HMGCoA reductase-mevalonate:NADP-oxidoreductase (acetylating-CoA); Hydroxymethylglutaryl CoA reductase; Hydroxymethylglutaryl CoA reductase (ir); NADPH-hydroxymethylglutaryl-CoA reductase; S-3-hydroxy-3-methylglutaryl-CoA reductase; beta-hydroxy-beta-methylglutaryl coenzyme A reductase; hydroxymethylglutaryl CoA reductase (NADPH); hydroxymethylglutaryl coenzyme A reductase (reduced nicotinamide adenine dinucleotide phosphate); hydroxymethylglutaryl-CoA reductase (NADPH); hydroxymethylglutaryl-CoA reductase (NADPH2)): 2 NADP + CoA + Mevalonic acid = 2 NADPH + 2 H+ + HMG-CoA
- ModelSEED rxn27458 (beta-hydroxy-beta-methylglutaryl coenzyme A reductase; (R)-Mevalonate:NADP+ oxidoreductase (CoA acylating); (R)-mevalonate:NADP+ oxidoreductase (CoA-acylating); 1.1.1.34-RXN.v; 3-hydroxy-3-methylglutaryl CoA reductase (NADPH); 3-hydroxy-3-methylglutaryl-CoA reductase; 3-hydroxy-3-methylglutaryl-coenzyme A reductase; 3-hydroxy-3-methylglutaryl-coenzyme A reductase 1; HMG-CoA reductase; HMGCoA reductase-mevalonate:NADP-oxidoreductase (acetylating-CoA); Hydroxymethylglutaryl CoA reductase; Hydroxymethylglutaryl CoA reductase (ir); NADPH-hydroxymethylglutaryl-CoA reductase; S-3-hydroxy-3-methylglutaryl-CoA reductase; hydroxymethylglutaryl CoA reductase (NADPH); hydroxymethylglutaryl coenzyme A reductase (reduced nicotinamide adenine dinucleotide phosphate); hydroxymethylglutaryl-CoA reductase (NADPH); hydroxymethylglutaryl-CoA reductase (NADPH2)): 2 NADP + CoA + Mevalonic acid = 2 NADPH + 2 H+ + HMG-CoA
- ModelSEED rxn37869 (1.1.1.34-RXN.d; (R)-Mevalonate:NADP+ oxidoreductase (CoA acylating); (R)-mevalonate:NADP+ oxidoreductase (CoA-acylating); 3-hydroxy-3-methylglutaryl CoA reductase (NADPH); 3-hydroxy-3-methylglutaryl-CoA reductase; 3-hydroxy-3-methylglutaryl-coenzyme A reductase; 3-hydroxy-3-methylglutaryl-coenzyme A reductase 1; HMG-CoA reductase; HMGCoA reductase-mevalonate:NADP-oxidoreductase (acetylating-CoA); Hydroxymethylglutaryl CoA reductase; Hydroxymethylglutaryl CoA reductase (ir); NADPH-hydroxymethylglutaryl-CoA reductase; S-3-hydroxy-3-methylglutaryl-CoA reductase; beta-hydroxy-beta-methylglutaryl coenzyme A reductase; hydroxymethylglutaryl CoA reductase (NADPH); hydroxymethylglutaryl coenzyme A reductase (reduced nicotinamide adenine dinucleotide phosphate); hydroxymethylglutaryl-CoA reductase (NADPH); hydroxymethylglutaryl-CoA reductase (NADPH2)): 2 NADP + CoA + Mevalonic acid = 2 NADPH + 2 H+ + HMG-CoA
- ModelSEED rxn37870 (1.1.1.34-RXN.m; (R)-Mevalonate:NADP+ oxidoreductase (CoA acylating); (R)-mevalonate:NADP+ oxidoreductase (CoA-acylating); 3-hydroxy-3-methylglutaryl CoA reductase (NADPH); 3-hydroxy-3-methylglutaryl-CoA reductase; 3-hydroxy-3-methylglutaryl-coenzyme A reductase; 3-hydroxy-3-methylglutaryl-coenzyme A reductase 1; HMG-CoA reductase; HMGCoA reductase-mevalonate:NADP-oxidoreductase (acetylating-CoA); Hydroxymethylglutaryl CoA reductase; Hydroxymethylglutaryl CoA reductase (ir); NADPH-hydroxymethylglutaryl-CoA reductase; S-3-hydroxy-3-methylglutaryl-CoA reductase; beta-hydroxy-beta-methylglutaryl coenzyme A reductase; hydroxymethylglutaryl CoA reductase (NADPH); hydroxymethylglutaryl coenzyme A reductase (reduced nicotinamide adenine dinucleotide phosphate); hydroxymethylglutaryl-CoA reductase (NADPH); hydroxymethylglutaryl-CoA reductase (NADPH2)): 2 NADP + CoA + Mevalonic acid = 2 NADPH + 2 H+ + HMG-CoA
- ModelSEED rxn37871 (1.1.1.34-RXN.n; (R)-Mevalonate:NADP+ oxidoreductase (CoA acylating); (R)-mevalonate:NADP+ oxidoreductase (CoA-acylating); 3-hydroxy-3-methylglutaryl CoA reductase (NADPH); 3-hydroxy-3-methylglutaryl-CoA reductase; 3-hydroxy-3-methylglutaryl-coenzyme A reductase; 3-hydroxy-3-methylglutaryl-coenzyme A reductase 1; HMG-CoA reductase; HMGCoA reductase-mevalonate:NADP-oxidoreductase (acetylating-CoA); Hydroxymethylglutaryl CoA reductase; Hydroxymethylglutaryl CoA reductase (ir); NADPH-hydroxymethylglutaryl-CoA reductase; S-3-hydroxy-3-methylglutaryl-CoA reductase; beta-hydroxy-beta-methylglutaryl coenzyme A reductase; hydroxymethylglutaryl CoA reductase (NADPH); hydroxymethylglutaryl coenzyme A reductase (reduced nicotinamide adenine dinucleotide phosphate); hydroxymethylglutaryl-CoA reductase (NADPH); hydroxymethylglutaryl-CoA reductase (NADPH2)): 2 NADP + CoA + Mevalonic acid = 2 NADPH + 2 H+ + HMG-CoA
- VMH HMGCOARc: 2 h + 2 Nicotinamide adenine dinucleotide phosphate - reduced + Hydroxymethylglutaryl-CoA => 2 Nicotinamide adenine dinucleotide phosphate + Coenzyme A + (R)-mevalonate
- VMH HMGCOARr: 2 h + 2 Nicotinamide adenine dinucleotide phosphate - reduced + Hydroxymethylglutaryl-CoA => 2 Nicotinamide adenine dinucleotide phosphate + Coenzyme A + (R)-mevalonate
- VMH HMR_4630: 2 h + Hydroxymethylglutaryl-CoA + 2 Nicotinamide adenine dinucleotide phosphate - reduced => Coenzyme A + 2 Nicotinamide adenine dinucleotide phosphate + (R)-mevalonate
- VMH r0488: 2 Nicotinamide adenine dinucleotide phosphate + Coenzyme A + (R)-mevalonate => 2 h + 2 Nicotinamide adenine dinucleotide phosphate - reduced + Hydroxymethylglutaryl-CoA
